NOTO (Homo sapiens): relations recorded in Comparative Toxicogenomics Database
Gene-to-gene relations here were derived automatically, often by joining two papers through a shared chemical. They need not mean that one gene acts on the other.

NOTO is affected by CGP 52608 [PMID 28238834]; amosite asbestos [PMID 29626692]; benzo[a]pyrene [PMID 27901495]; crocidolite asbestos [PMID 29626692].
NOTO is in a complex with RORA.